MYB59, transcription factor MYB59 (Arabidopsis thaliana)

Lipid-related gene in the LIPID MAPS Proteome Database (LMP011382). Gene ID 836099. UniProt Q4JL84.

Synonyms: ATMYB59; ATMYB59-1; ATMYB59-2; ATMYB59-3; MTH12.19; MTH12_19; myb domain protein 59; MYB DOMAIN PROTEIN 59; MYB59
Alternate names: transcription factor MYB59
Domains: Homeodomain-like; Myb domain; SANT/Myb domain